A compound

Properties
Formula: C20H28O
Exact mass: 284.2140
Mol weight: 284.43

Reactions
Retinol + 2 Reduced adrenal ferredoxin + 2 H+ + Oxygen <=> this compound + 2 Oxidized adrenal ferredoxin + 2 H2O (R11952, EC 1.14.19.53)

Pathways
Retinol metabolism (map00830)

Classification
Lipids > PR  Prenol lipids > PR01 Isoprenoids > PR0109 Retinoids

Name of this compound: all-trans-3,4-Didehydroretinol
KEGG compound C21797
Also called: Vitamin A2

Cross-references
CAS: 79-80-1
LIPIDMAPS: LMPR01090008
